Pimeloyl-CoA biosynthesis in Staphylococcus aureus (strain Newman)

Class: Metabolic intermediate metabolism

Sub-pathway: pimeloyl-CoA from pimelate
Step 1 of 1: 6-carboxyhexanoate--CoA ligase, gene bioW (NWMN_2322), UniProt A6QJR2, EC 6.2.1.14
  heptanedioate + ATP + CoA = 6-carboxyhexanoyl-CoA + AMP + diphosphate [RHEA:14781]
  Cofactors: Mg(2+)
  Evidence for the pathway: by sequence model
